Organism: Homo sapiens

Regulation collected from pathway and interaction resources:
1. NEK7 (Serine/threonine-protein kinase Nek7) activates [this gene product] [BioGRID, HINT, IntAct, KEGG; PMID 34512673, 35066302, 26814970, 31189953, 36442502, 32814053]
2. PRKD1 (Serine/threonine-protein kinase D1) activates [this gene product] [REACH, SIGNOR, Sparser; PMID 30844378, 31036962, 33627128, 33850310, 28716882]
3. MAPK8 (Mitogen-activated protein kinase 8) activates [this gene product] [PhosphoSite, REACH, SIGNOR, Sparser; PMID 32693109, 33568399, 33603747, 28943315]
4. MAVS (Mitochondrial antiviral-signaling protein) activates [this gene product] [HINT, InnateDB, KEGG; PMID 23582325, 26494172, 24048902, 25816776]
5. TXNIP (Thioredoxin-interacting protein) activates [this gene product] [BioGRID, InnateDB, KEGG; PMID 28326454, 30833078, 20023662, 24217221]
6. AKT1 (RAC-alpha serine/threonine-protein kinase) acts on [this gene product] [PhosphoSite; PMID 28465465, 32929041]
7. BRCC3 (Lys-63-specific deubiquitinase BRCC36) activates [this gene product] [BioGRID, KEGG; PMID 30787184, 32941940]
8. LYN (Tyrosine-protein kinase Lyn) inhibits [this gene product] [SIGNOR, Sparser; PMID 33568399, 34699250]
9. PAK1 (Serine/threonine-protein kinase PAK 1) activates [this gene product] [PhosphoSite, SIGNOR; PMID 28943315, 33432150]
10. ARIH2 (E3 ubiquitin-protein ligase ARIH2) activates [this gene product] [SIGNOR; PMID 30755589]
11. CUL1+RBX1+SKP1 complex inhibits [this gene product] [SIGNOR; PMID 26037928]
12. FBXL2 (F-box/LRR-repeat protein 2) inhibits [this gene product] [InnateDB, SIGNOR; PMID 26037928]
13. KCNJ8 (ATP-sensitive inward rectifier potassium channel 8) inhibits [this gene product] [SIGNOR; PMID 31387986]
14. PELI2 (E3 ubiquitin-protein ligase pellino homolog 2) activates [this gene product] [SIGNOR; PMID 29674674]
15. PTPN22 (Tyrosine-protein phosphatase non-receptor type 22) activates [this gene product] [SIGNOR; PMID 28786745]
16. SUGT1 (Protein SGT1 homolog) activates [this gene product] [InnateDB, KEGG, Wang; PMID 17435760]
17. TRIM31 (E3 ubiquitin-protein ligase TRIM31) inhibits [this gene product] [SIGNOR; PMID 27929086]
18. TRIM65 (E3 ubiquitin-protein ligase TRIM65) inhibits [this gene product] [SIGNOR; PMID 34512673]
19. Signalling regulators without a cited paper, each inhibits [this gene product]: CISH, GPSM3, IRGM [KEGG]
20. Signalling regulators without a cited paper, each activates [this gene product]: CTSB, CTSH, GSDMD, MLKL, NFKB1, PPIP5K1, SGTA [KEGG]
21. Signalling regulators without a cited paper, each acts on [this gene product]: PRKACA [PhosphoSite]
22. hsa-miR-223-3p targets the mRNA of [this gene product] [miRTarBase; PMID 28302726, 33650318, 37359091]
23. hsa-miR-138-5p targets the mRNA of [this gene product] [miRTarBase; PMID 33628043]
24. hsa-miR-141-3p targets the mRNA of [this gene product] [miRTarBase; PMID 32984347]
25. hsa-miR-155* targets the mRNA of [this gene product] [miRTarBase; PMID 33909229]
26. hsa-miR-22-3p targets the mRNA of [this gene product] [miRTarBase; PMID 33650318]
27. Phosphorylation at Ser5 by AKT1 [PhosphoSite]
28. Binding at Trp73 by FBXL2 [SIGNOR; PMID 26037928]
29. Phosphorylation at Ser163 by PAK1 [PhosphoSite]
30. Phosphorylation at Ser198 by MAPK8 [PhosphoSite, REACH, SIGNOR, Sparser; PMID 32693109, 33568399, 33603747, 28943315]; PAK1 [PhosphoSite]
31. Phosphorylation at Ser295 by PRKACA [PhosphoSite]
32. Phosphorylation at Thr659 by PAK1 [PhosphoSite, SIGNOR; PMID 33432150]
33. Polyubiquitination at Lys689 by SKP1 [SIGNOR; PMID 26037928]; RBX1 [SIGNOR; PMID 26037928]; CUL1 [SIGNOR; PMID 26037928]
34. Phosphorylation at Tyr918 by LYN [SIGNOR, Sparser; PMID 33568399, 34699250]
35. Binding partners, no direction known: CARD8 [HPRD, InnateDB, KEGG, Macrophage, Wang; PMID 15030775, 11821383, 16407888, 17382568, 17470531]; CASP1 [InnateDB, Macrophage; PMID 15030775, 16037825, 21385879, 11821383, 15190255, 16407888, 17382568, 17470531]; EIF2AK2 [DIP, IntAct; PMID 22801494]; FAF1 [InnateDB, Lit-BM-17; PMID 17046979]; HSP90AA1 [InnateDB, KEGG, Wang; PMID 17435760]; NFKB1 [KEGG]; [this gene product] [BioGRID, HINT, InnateDB; PMID 30641048, 21880711, 23582325, 24630722, 35114687, 35254907, 35559676, 36442502, 25686105]; PYCARD [DeathDomain, HINT, HPRD, InnateDB, IntAct, KEGG, Lit-BM-17, Macrophage, SPIKE, Wang; PMID 11786556, 12615073, 15030775, 16037825, 19158675, 19337385, 21575908, 21994322, 22361007, 23066025, 15020601, 24630722, 28229991, 31421660, 34341353, 34589402, 24803432, 25686105, 38593810, 16407888, 17382568, 17470531, 11250163]

Intercellular roles and location: extracellular, intracellular, receptor, secreted

Target: NLRP3
Identifier: Q96P20
Protein name: NACHT, LRR and PYD domains-containing protein 3